iSFxv_1172: purine metabolism
Organism: Shigella flexneri 2002017
1 reaction and 1 gene.

1. Deoxyadenylate kinase, EC 2.7.4.11, 2.7.4.13, 2.7.4.3
   ATP + DAMP ⇌ ADP + DADP  (cytosol)
   Genes: adk [SFxv_0464]